Caption: Proposed role of IL-10 signaling in neuroimmune dysregulation associated with TRD. IL-10 binding to the IL-10 receptor (IL-10R) activates the JAK1/STAT3 pathway, promoting anti-inflammatory responses and modulating microglial activation. Dysfunction or insufficiency of IL-10-mediated signaling may contribute to persistent neuroinflammation, impaired synaptic plasticity, and a sustained pro-inflammatory microenvironment. The figure illustrates the proposed balance between pro-inflammatory microglial phenotypes (M1-like) and regulatory/neuroprotective phenotypes (M2-like) within the neuroimmune context of depression
Paper: Neuroimmune Dysregulation and the Role of IL-10 in Depression: A Systematic Review. José Luis Cortes-Altamirano, et al. Brain Sci. 2026 Jun;16(6). PMC13297313, F2
Pathway figure: Proposed role of IL-10 signaling in neuroimmune dysregulation associated with TRD
